Pathway figure: VEGF-STAT3 signaling pathway
Paper: Oncosuppressors and Oncogenes: Role in Haemangioma Genesis and Potential for Therapeutic Targeting. Peace Mabeta. Int J Mol Sci. 2018 Apr;19(4):1192. PMC5979526, F2

Caption: Schematic diagram of the VEGF-STAT3 signaling pathway. The binding of VEGF to VEGFR-2 activates JAK, which in turn phosphorylates STAT3. STAT3 is translocated to the nucleus where it promotes the transcription of molecules that promote endothelial cell proliferation, migration and tube formation, key EC functions that underlie angiogenesis. VEGF, vascular endothelial growth factor; JAK, Janus kinase; STAT3, signaling transducer and activator of transcription 3; EC, endothelial cell; →, activate; , translocate into the nucleus.
